Soybean Oil
Mesocricetus auratus, Comparative Toxicogenomics Database, MeSH D013024

Soybean Oil results in increased expression of mRNA:
- LDLR, MTTP, SREBF2 (PMID 16631440)

Soybean Oil results in decreased expression of mRNA:
- HMGCR (PMID 16631440)

Interactions in context:
- [Soybean Oil co-treated with Cholesterol, Dietary] results in decreased expression of APOA1 protein (PMID 15735083)

Effects on cell and tissue processes:
- [Soybean Oil co-treated with Cholesterol, Dietary] affects lipid homeostasis, in Plasma (PMID 15735083)
- [[Soybean Oil co-treated with Cholesterol, Dietary] affects lipid homeostasis] which results in decreased abundance of Triglycerides, in Plasma (PMID 15735083)
- [[Soybean Oil co-treated with Cholesterol, Dietary] affects lipid homeostasis] which results in increased abundance of Cholesterol, HDL, in Plasma (PMID 15735083)
- Soybean Oil results in increased positive regulation of cholesterol metabolic process, in Liver (PMID 16631440)
- [Soybean Oil results in increased positive regulation of cholesterol metabolic process] which results in increased abundance of Cholesterol, in Liver (PMID 16631440)
